LCE1E (Homo sapiens): relations recorded in Comparative Toxicogenomics Database

LCE1E is affected by Arsenic [PMID 32525701]; Lactic Acid [PMID 30851411]; aflatoxin B1 [PMID 27153756]; benzo[a]pyrene [PMID 27901495]; butanal [PMID 26079696]; cadmium atom [PMID 35301059]; cisplatin [PMID 27392435]; diallyl disulfide [PMID 36758788]; ethyl methanesulfonate [PMID 23649840]; formaldehyde [PMID 23649840]; methyl methanesulfonate [PMID 23649840]; nickel atom [PMID 24768652, 25583101]; sodium dodecyl sulfate [PMID 25240866]; urethane [PMID 28818685].